Pathway figure: Replacement of a single gene in an assembly with ≥1 genes
Paper: Rapid metabolic pathway assembly and modification using serine integrase site-specific recombination. Sean D. Colloms, et al. Nucleic Acids Res. 2014 Feb;42(4):e23-e23. PMC3936721, F3

Caption: Replacement of a single gene in an assembly with ≥1 genes. (A) A ccdB-CmR cassette flanked by attR sites matching the gene to be replaced is produced by PCR. The chosen gene is then replaced using attL × attR recombination. (B) The product of this reaction contains two attB sites, and can be selected by chloramphenicol resistance in a ccdB-tolerant E. coli strain. The two attB sites can then recombine with matching attP sites to carry out a replacement reaction. (C) The two attB sites can be used to add multiple DNA cassettes using conventional SIRA assembly strategies. In both cases, the desired reaction products are selected by loss of the lethal ccdB gene. (D) A random selection of transformants from the reaction shown in (C) was patched onto solid media to assay carotenoid production. Approximately 50% of colonies contained the expected idi, dxs and crtI genes between crtE and crtZ and were more intensely coloured than those containing crtI alone.
